Regulon: DVU0110 regulon
Species: Desulfovibrio vulgaris str. Miyazaki F
Database: RegPrecise 3
Regulator family: Fis
Regulator locus tag: DvMF_1993
Regulog: DVU0110 - Desulfovibrionales
Regulator type: Transcription factor
Size: 2 genes in 1 operons
Method: comparative genomics reconstruction; positions are relative to the first gene's start codon

Regulated operons:
Operon DvMF_1984-DvMF_1985
  Site: CGTAAAAAAAGCTGACA at -465 (score 4.9)
  DvMF_1984: TSUP family protein
  DvMF_1985: hypothetical membrane protein
